MCCC1 (Homo sapiens): relations recorded in Comparative Toxicogenomics Database
Gene-to-gene relations here were derived automatically, often by joining two papers through a shared chemical. They need not mean that one gene acts on the other.

MCCC1 has its expression controlled by TGFB1 [PMID 30165855].
MCCC1 is affected by 17beta-estradiol [PMID 19619570, 30165855]; 2,3,7,8-tetrachlorodibenzodioxine [PMID 19619570, 20106945, 21570461, 21802500, 22298810, 26159488 and 1 more]; 3,3',4,4',5-pentachlorobiphenyl [PMID 19692669]; 4,4'-sulfonyldiphenol [PMID 34186270]; Bisphenol B [PMID 34186270]; Delta(9)-tetrahydrocannabinol [PMID 18454173]; Lactic Acid [PMID 30851411]; N(alpha)-methyl-L-tryptophan [PMID 31054353]; Resveratrol [PMID 23557933]; Selenium [PMID 19244175]; aflatoxin B1 [PMID 22100608]; atrazine [PMID 22378314]; benzo[a]pyrene [PMID 20106945, 21802500, 22228805, 27901495, 32234424]; bisphenol A [PMID 34186270]; bisphenol F [PMID 34186270]; caffeine [PMID 35688186]; copper(II) sulfate [PMID 19549813]; cyclosporin A [PMID 25562108]; doxorubicin [PMID 29803840]; glycidyl methacrylate [PMID 36641056]; isotretinoin [PMID 20436886]; menadione [PMID 20044591]; ozone [PMID 35835166]; paracetamol [PMID 25704631]; perfluorooctanoic acid [PMID 26879310].
MCCC1 is affected by phenobarbital [PMID 19159669]; sulforaphane [PMID 31838189]; urethane [PMID 28818685].